Comparative and demographic analysis of orangutan genomes
Comparative and demographic analysis of orangutan genomes. Devin P. Locke, et al. Nature. 2011 Jan 27;469(7331):529-533. PMC3060778, F4

We identified six genes (indicated in yellow) under moderate to strong positive selection in primates (P<0.05) that fall within the cerebroside-sulfatid region of the sphingolipid metabolism pathway (adapted from human KEGG pathway 00600; http://www.genome.jp/kegg/kegg2.html). This pathway is associated with several human lysosomal storage disorders, such as Gaucher’s disease, Sandhoff’s disease, Tay Sachs disease and metachromatic leukodystrophy.

Possible Homo sapiens genes, matched automatically to the figure's text: B4GALT6, NEU3, A4GALT, GAL3ST1, ST8SIA6, HEXB
Possible Mus musculus genes, matched automatically to the figure's text: B4galt6, Neu3, A4galt, Gal3st1, St8sia6, Hexb
